Pathway figure: Mammalian and basal innate immune signaling via NFKB
Paper: An innate ability: How do basal invertebrates manage their chronic exposure to microbes?. Leah M. Williams, et al. PLoS Pathog. 2022 Oct;18(10):e1010897. PMC9621439, F2
Text mining of the figure suggests these Homo sapiens genes: CGAS, IRF7, IRF3

Caption: (A) In a simplified mammalian immune pathway, the innate immune pathway is OFF in the resting state, especially as indicated by no nuclear NF-κB-dependent transcription of immune genes. In the pathogen-induced state—either via activation of TLRs or cGAS-STING—the nuclear translocation of active NF-κB leads to rapid and robust activation of immune effector genes. (B) In many basal invertebrates, in the resting state, it appears that there is constitutive activation of the NF-κB pathway, either due to resident microbes or presumably chronic exposure to microbes in marine environments. An acute exposure to pathogens can lead to a hyperimmune state, which is characterized by further nuclear translocation of NF-κB, as well as increased transcription of innate immune pathway components (indicated by the larger TLR and NF-κB fonts in the right half of the figure). Further details can be found in the text.
